Pathway: glycine biosynthesis
Organism: Homo sapiens (Human)

Class: Amino-acid biosynthesis

Member: 2-Hydroxyacid oxidase 1, gene HAO1, UniProt Q9UJM8, EC 1.1.3.15, 1.2.3.5
  a (2S)-2-hydroxycarboxylate + O2 => a 2-oxocarboxylate + H2O2 [RHEA:16789] PMID:10777549, PMID:17669354, PMID:18215067
  glycolate + O2 => glyoxylate + H2O2 [RHEA:25311] PMID:10777549, PMID:10978532, PMID:17669354, PMID:18215067
  glyoxylate + O2 + H2O => oxalate + H2O2 + H(+) [RHEA:14837] PMID:10777549, PMID:17669354, PMID:18215067
  2-hydroxyhexadecanoate + O2 => 2-oxohexadecanoate + H2O2 [RHEA:67944] PMID:10777549, PMID:18215067
  2-hydroxyoctanoate + O2 => 2-oxooctanoate + H2O2 [RHEA:67940] PMID:10777549, PMID:18215067
  Cofactors: FMN
  Regulation: Inhibited by its product oxalate (PubMed:17669354). Inhibited by high concentrations of dichlorophenolindophenol (DCIP) in vitro (PubMed:17669354).
  Location: Peroxisome matrix
  Evidence for the pathway: curator inference (PMID:10978532)
